Smap1 (MGI:MGI:2138261)
Organism: Mus musculus
Type: Gene Ontology causal activity model

Annotated activities:
- Smap1 has GTPase activator activity [direct assay: PMID 15659652]
- Smap1 has clathrin binding [direct assay: PMID 15659652]
- Smap1 acts causally upstream of or within regulation of clathrin-dependent endocytosis [direct assay: PMID 15659652]
- Smap1 acts causally upstream of or within positive regulation of erythrocyte differentiation [direct assay: PMID 9644265]
- Smap1 acts causally upstream of or within not actin cytoskeleton organization [direct assay: PMID 15659652]
Other statements:
- Smap1 (located in cytoplasm) [direct assay: PMID 15659652]